L-phenylalanine biosynthesis in Mycobacterium marinum (strain ATCC BAA-535 / M)

Class: Amino-acid biosynthesis

Sub-pathway: phenylpyruvate from prephenate
Step 1 of 1: Prephenate dehydratase, gene pheA (MMAR_5390), UniProt B2HMM5, EC 4.2.1.51
  prephenate + H(+) = 3-phenylpyruvate + CO2 + H2O [RHEA:21648]
